7,8-dihydroneopterin triphosphate biosynthesis in Streptococcus pyogenes serotype M3 (strain SSI-1)

Class: Cofactor biosynthesis

Sub-pathway: 7,8-dihydroneopterin triphosphate from GTP
Step 1 of 1: GTP cyclohydrolase 1, gene folE (SPs0959), UniProt P0DB31, EC 3.5.4.16
  GTP + H2O = 7,8-dihydroneopterin 3'-triphosphate + formate + H(+) [RHEA:17473]
  Evidence for the pathway: by sequence model
